Salb-GEM: Galactose metabolism
Organism: Streptomyces albus J1074
6 reactions and 13 genes.
The model file names no subsystems; reactions are grouped by the subsystem or pathway that their identifiers have in BiGG, VMH, KEGG or MetaCyc, so a group may be only a fragment of its pathway.

reaction | equation | compartment | EC | gene rule | PMID
GALT: UTP--hexose-1-phosphate uridylyltransferase | alpha-D-Galactose 1-phosphate + H+ + UTP <-> Diphosphate + UDPgalactose | cytoplasm | 2.7.7.64 | XNR_2078 | -
RAFH: Raffinose fructohydrolase | H2O + Raffinose <-> D-Fructose + Melibiose | cytoplasm | 3.2.1.26 | XNR_0623 | -
LCGH: Lactose galactohydrolase | H2O + Lactose <-> D-Galactose + alpha-D-Glucose | cytoplasm | 3.2.1.108, 3.2.1.23 | XNR_0517 or XNR_1682 | -
GLUKA: ATP:alpha-D-glucose 6-phosphotransferase | ATP + alpha-D-Glucose <-> ADP + alpha-D-Glucose 6-phosphate | cytoplasm | 2.7.1.1, 2.7.1.2 | XNR_0395 or XNR_0776 or XNR_0903 or XNR_4447 or XNR_5546 or XNR_5604 | -
GALM2: D-galactose 1-epimerase | D-Galactose <-> alpha-D-Galactose | cytoplasm | 3.1.3.27 | XNR_1676 | -
GALO: D-Galactose:oxygen 6-oxidoreductase | D-Galactose + H2O + O2 <-> Hydrogen peroxide + D-Galactonate | cytoplasm | 1.1.3.9 | XNR_1421 or XNR_1745 | -

Genes: XNR_1676, XNR_2078, XNR_0395, XNR_0776, XNR_0903, XNR_4447, XNR_5546, XNR_5604, XNR_0623, XNR_1421, XNR_1745, XNR_0517, XNR_1682